a 3'-end 2',3'-cyclophospho-ribonucleotide-RNA (cpd42005) in ModelSEED biochemistry

Formed in:
- GTP + a 3'-end 3'-phospho-ribonucleotide-RNA <=> PPi + GMP + a 3'-end 2',3'-cyclophospho-ribonucleotide-RNA (rxn48872)
- ATP + a 3'-end 3'-phospho-ribonucleotide-RNA <=> PPi + AMP + a 3'-end 2',3'-cyclophospho-ribonucleotide-RNA (rxn49584)
- ribonucleotidyl-uridine-RNA <=> a 3'-end 2',3'-cyclophospho-ribonucleotide-RNA + a 5'-end dephospho-uridine-RNA (rxn56397)
- a ribonucleotidyl-ribonucleotide-RNA <=> a 3'-end 2',3'-cyclophospho-ribonucleotide-RNA + a 5'-end dephospho-ribonucleoside-RNA (rxn56398)
Consumed in:
- H2O + a 3'-end 2',3'-cyclophospho-ribonucleotide-RNA <=> H+ + a 3'-end 2'-phospho-ribonucleotide-RNA (rxn48713)
- H2O + a 3'-end 2',3'-cyclophospho-ribonucleotide-RNA <=> H+ + a 3'-end 3'-phospho-ribonucleotide-RNA (rxn56453)
- H2O + GTP + a 3'-end 2',3'-cyclophospho-ribonucleotide-RNA + a 5'-end dephospho-ribonucleoside-RNA <=> PPi + H+ + GMP + a ribonucleotidyl-ribonucleotide-RNA (rxn56459)